Abietol (cpd08680) in ModelSEED biochemistry

formula C20H32O, charge 0, mass 288.0; SMILES CC(C)C1=CC2=CC[C@H]3[C@](C)(CO)CCC[C@]3(C)[C@H]2CC1; InChIKey GQRUHVMVWNKUFW-LWYYNNOASA-N

Synonyms: ((1R,4aR,4bR,10aR)-7-isopropyl-1,4a-dimethyl-1,2,3,4,4a,4b,5,6,10,10a-decahydrophenanthren-1-yl)methanol; Abietinol; abieta-7,13-dien-18-ol; abietadienol; abietyl alcohol

KEGG C11882; MetaCyc CPD-8691; ChEBI 29510

Formed in:
- Abietadiene => Abietol (rxn04224, EC 1.14.13.108)
- NADPH + eicosanal => NADP + 9 H+ + Abietol (rxn36149, EC 1.1.1.71)
- NADH + eicosanal => NAD + 9 H+ + Abietol (rxn36150, EC 1.1.1.71)
- NADPH + H+ + Isopimaradienal => NADP + Abietol (rxn36234, EC 1.1.1.71)
- NADH + H+ + Isopimaradienal => NAD + Abietol (rxn36235, EC 1.1.1.71)
- NADPH + 3 H+ + Retinal => NADP + Abietol (rxn39027, EC 1.1.1.71)
- NADH + 3 H+ + Retinal => NAD + Abietol (rxn39028, EC 1.1.1.71)
- NADPH + O2 + H+ + Abietadiene => H2O + NADP + Abietol (rxn39688)
- O2 + Abietadiene + Reduced flavin <=> H2O + H+ + Abietol + Flavin (rxn47328, EC 1.14.14.144)
- O2 + Abietadiene + reduced [NADPH--hemoprotein reductase] <=> H2O + H+ + Abietol + oxidized [NADPH--hemoprotein reductase] (rxn49751)
Consumed in:
- Abietol => 2 H+ + Abietal (rxn04227, EC 1.14.13.109)
- NADPH + O2 + H+ + Abietol => H2O + NADP + abietadiene-diol (rxn24967)
- NADP + Abietol <=> NADPH + H+ + Abietal (rxn36224, EC 1.1.1.71)
- NAD + Abietol <=> NADH + H+ + Abietal (rxn36225, EC 1.1.1.71)
- NADP + Abietol <=> NADPH + H+ + levopimaradienal (rxn36226, EC 1.1.1.71)
- NAD + Abietol <=> NADH + H+ + levopimaradienal (rxn36227, EC 1.1.1.71)
- NADP + Abietol <=> NADPH + H+ + neoabietadienal (rxn36228, EC 1.1.1.71)
- NAD + Abietol <=> NADH + H+ + neoabietadienal (rxn36229, EC 1.1.1.71)
- NADP + Abietol <=> NADPH + H+ + Palustradienal (rxn36230, EC 1.1.1.71)
- NAD + Abietol <=> NADH + H+ + Palustradienal (rxn36231, EC 1.1.1.71)
- NADP + Abietol => NADPH + 3 H+ + dehydroabietadienal (rxn36232, EC 1.1.1.71)
- NAD + Abietol => NADH + 3 H+ + dehydroabietadienal (rxn36233, EC 1.1.1.71)
- NADPH + O2 + H+ + Abietol => 2 H2O + NADP + Abietal (rxn39689)
- NADPH + O2 + H+ + Abietol => H2O + NADP + Abieta-7,13-dien-18,18-diol (rxn39992)
- O2 + Abietol + Reduced flavin <=> H2O + H+ + Flavin + abietadiene-diol (rxn40787)
- 2 O2 + Abietol + 2 Reduced flavin <=> 3 H2O + 3 H+ + Abietate + 2 Flavin (rxn46395)
- 2 O2 + Abietol + 2 reduced [NADPH--hemoprotein reductase] <=> 3 H2O + 3 H+ + Abietate + 2 oxidized [NADPH--hemoprotein reductase] (rxn49752)
- O2 + Abietol + reduced [NADPH--hemoprotein reductase] <=> H2O + H+ + Abieta-7,13-dien-18,18-diol + oxidized [NADPH--hemoprotein reductase] (rxn50045)